kcnk3b (ZFIN:ZDB-GENE-120709-43)
Organism: Danio rerio
Type: Gene Ontology causal activity model

Annotated activities:
- kcnk3b acts causally upstream of or within heart contraction [PMID 24374141]